MNXR155171: Isovalerylglycine Transport, Extracellular

Reaction: 3 Na(+) [side 1] + N-isovalerylglycine [side 1] + chloride [side 1] = 3 Na(+) [side 2] + N-isovalerylglycine [side 2] + chloride [side 2]
Mass and charge balanced. Transport between compartments.
Compounds:
- Na(+) (MNXM27; chebi:29101), Na, charge 1, SMILES [Na+]
- N-isovalerylglycine (MNXM58397; chebi:70984), C7H13NO3, charge 0, SMILES CC(C)CC(=O)NCC(=O)O
- chloride (MNXM735978; chebi:17996), Cl, charge -1, SMILES [Cl-]

The same reaction in each source database:
- BiGG CE4968te (Isovalerylglycine Transport, Extracellular): Chloride [extracellular] + 3 Sodium [extracellular] + Isovalerylglycine [extracellular] = Chloride [cytosol] + 3 Sodium [cytosol] + Isovalerylglycine [cytosol]
- VMH CE4968te: 3 Sodium [cytosol] + Chloride [cytosol] + isovalerylglycine [cytosol] => 3 Sodium [extracellular] + Chloride [extracellular] + isovalerylglycine [extracellular]
